Complex: AR-MAK-NCOA3 complex
Species: Homo sapiens
Database: CORUM
Description: MAK and the AR are co-recruited to promoters of AR target genes, and MAK is able to enhance the AR transactivation potential in an androgen- and kinase-dependent manner.
Synonyms: AR-MAK-ACTR complex
Functions: nucleus; response to testosterone; positive regulation of DNA-templated transcription; cellular response to steroid hormone stimulus
Drugs: Using luciferase reporter gene experiments in PC-3 cells, it was shown that (the non-FDA approved drug) dihydrotestosterone (DHT) increases the activity of the AR-MAK-NCOA3 complex (PMID: 16951154).
Cell line: HEK293 cells
Purification: coimmunoprecipitation; fluorescence microscopy
Reference: PMID 16951154

Subunits (3):
- AR (androgen receptor): Androgen receptor
- MAK (male germ cell associated kinase): Serine/threonine-protein kinase MAK
- NCOA3 (nuclear receptor coactivator 3): Nuclear receptor coactivator 3
